Automatic matches of the figure's words to Homo sapiens gene names (unchecked): BUB1B, NEK2, KIF20A, PSMD12, MYC, NCAPG, RGCC, ZWINT
Automatic matches of the figure's words to Mus musculus gene names (unchecked): Bub1b, Nek2, Kif20a, Psmd12, Myc, Ncapg, Rgcc, Zwint

Caption: Key downstream genes were identified in the PLK1 signaling pathway. Protein-protein interaction analysis was used to screen the important candidate genes regulated by PLK1 in bladder cancer cells by using STRING software (http://string-db.org). Analysis of the interaction between PLK1 and the differentially expressed genes about associated with cell proliferation signaling pathways by textmining (a), Experiments experiments (b), Database database (c) and, Coco-expression (d) and multiple methods (e). Analysis of the interaction between PLK1 and differentially expressed genes about associated with cell invasion and migration signaling pathways by textmining (f), Experiments experiments (g), Database database (h) and, Coco-expression (i) and multiple methods (j)
Paper: Comprehensive analysis of differentially expressed genes associated with PLK1 in bladder cancer. Zhe Zhang, et al. BMC Cancer. 2017;17:861. PMC5732388, F3
Pathway figure: Key downstream genes were identified in the PLK1 signaling pathway
